Relations of Homo sapiens ANKRD11 in Comparative Toxicogenomics Database, through Pathway Commons
Gene-to-gene relations here were derived automatically, often by joining two papers through a shared chemical. They need not mean that one gene acts on the other.

ANKRD11 has its expression controlled by INS [PMID 28628672]; NOG [PMID 27188386]; PPARA [PMID 19710929].
ANKRD11 is affected by 2-methylcholine [PMID 21179406]; 3-isobutyl-1-methyl-7H-xanthine [PMID 28628672]; 4,4'-sulfonyldiphenol [PMID 28628672, 31601247]; 5-fluorouracil [PMID 16510598, 16584549]; Aflatoxin B2 alpha [PMID 30157460]; Arsenic [PMID 25304211]; Arsenic Trioxide [PMID 20458559, 22521957]; CGP 52608 [PMID 28238834]; FR900359 [PMID 37730182]; Polystyrenes [PMID 25102311]; Resveratrol [PMID 23557933]; Silver [PMID 26014281]; Zinc deficiency [PMID 18593933]; acrolein [PMID 32699268]; acrylamide [PMID 32763439]; aflatoxin B1 [PMID 30157460]; alpha-pinene [PMID 32699268]; amosite asbestos [PMID 29626692]; benzo[a]pyrene [PMID 20064835, 20106945, 21632981, 27901495]; benzo[a]pyrene diol epoxide I [PMID 19150397, 20018196]; bisphenol A [PMID 28628672, 29275510, 30816183, 30903817, 31601247, 34947998 and 1 more]; bisphenol F [PMID 28628672]; butanal [PMID 26079696]; caffeine [PMID 35688186]; cisplatin [PMID 19561079, 27594783].
ANKRD11 is affected by cobalt dichloride [PMID 19376846, 24386269]; copper(II) sulfate [PMID 19549813]; coumarin [PMID 35688186]; crocidolite asbestos [PMID 29626692]; cyclosporin A [PMID 20106945, 21632981, 25562108]; dexamethasone [PMID 28628672]; dicrotophos [PMID 28302478]; dorsomorphin [PMID 27188386]; fulvestrant [PMID 31601247]; gallic acid [PMID 34408198]; indometacin [PMID 28628672]; iron dichloride [PMID 35984750]; menadione [PMID 20044591]; methyl methanesulfonate [PMID 23649840]; methylmercury chloride [PMID 23179753, 26272509, 27188386]; naphthoquinone [PMID 23811387]; ozone [PMID 32699268, 35430440]; paracetamol [PMID 21420995, 29067470]; pentanal [PMID 26079696]; pirinixic acid [PMID 19710929]; silicon dioxide [PMID 34973136]; sodium arsenite [PMID 20020861, 28589171, 32068019]; sulindac [PMID 11906190]; sunitinib [PMID 31533062]; toluene [PMID 33438815].
ANKRD11 is affected by torcetrapib [PMID 23228038]; urethane [PMID 28818685]; valproic acid [PMID 23179753, 29154799]; volatile organic compound [PMID 32699268]; vorinostat [PMID 27188386].
ANKRD11 is in a complex with RORA.